QRICH1
Organism: Homo sapiens
Identifier: Q2TAL8
Protein name: Transcriptional regulator QRICH1

Regulation collected from pathway and interaction resources:
NR1I2 (Nuclear receptor subfamily 1 group I member 2) induces transcription of QRICH1 [HTRI, HTRIdb, DoRothEA confidence D; PMID 19129222]
Binding partners, no direction known: ATXN1 [HPRD, SPIKE; PMID 16713569]; CRX [HuRI, IntAct; PMID 25416956, 32296183]; FHL2 [HINT, HuRI, IntAct; PMID 33961781, 32296183]; FHL3 [HINT, HuRI, IntAct; PMID 33961781, 25416956, 32296183]; GMCL1 [HuRI, IntAct; PMID 27107012, 32296183]; HSPB8 [HINT, HuRI, IntAct; PMID 33961781, 25416956, 32296183]; POGZ [HuRI, IntAct; PMID 27107012, 32296183]; SEPHS1 [HINT, HuRI, IntAct; PMID 33961781, 25416956, 32296183]; TRAF1 [HuRI, IntAct; PMID 25416956, 32296183]

Intercellular roles and location: intracellular, plasma membrane